Operon: sdsN
Species: Escherichia coli K-12 MG1655
Database: RegulonDB 14.5
Location: 1996921-1997057, forward strand
Promoter sequences: the transcription start is the capital letter

Genes in order:
1. sdsN (b4719): small regulatory RNA SdsN

Transcription units:
- sdsN, from promoter sdsNp2 (sigma38), start -41 from sdsN, sequence ccttatcctgcatagtaaaccgcaacgcccctgagagtgagtatcatttataatgataatTcaaactatcacataaataag; ends at a mapped terminator. Strong evidence, PMID 21665928, 27166377.
- sdsN, from promoter sdsNp1 (sigma38), start 0 from sdsN, sequence tatcatttataatgataattcaaactatcacataaataagatttatatataatttatattAttcaggcaatgaattacttt; ends at a mapped terminator. Strong evidence, PMID 21665928, 27166377.
